MNXR180838: triacylglycerol acylhydrolase (16:0/18:1(11Z)/18:0)

Reaction: 1,2-Diacyl-sn-glycerol (1-hexadecanoyl,2-(11Z)-octadecenoyl, 16:0/18:1(11Z)) + octadecanoate = Triacylglycerol (16:0/18:1(11Z)/18:0) + H2O
Not balanced or not checked.
Compounds:
- 1,2-Diacyl-sn-glycerol (1-hexadecanoyl,2-(11Z)-octadecenoyl, 16:0/18:1(11Z)) (MNXM145578; biggM:12dgr16018111Z)
- octadecanoate (MNXM236; chebi:25629), C18H35O2, charge -1, SMILES CCCCCCCCCCCCCCCCCC(=O)[O-]
- Triacylglycerol (16:0/18:1(11Z)/18:0) (MNXM728886; seedM:cpd30564)
- H2O (WATER; mnx:WATER), H2O, charge 0, SMILES [H]O[H]

The same reaction in each source database:
- ModelSEED rxn35094 (triacylglycerol acylhydrolase (16:0/18:1(11Z)/18:0); R_TAGAH16018111Z180): H2O + Triacylglycerol (16:0/18:1(11Z)/18:0) = H+ + ocdca + 1,2-Diacyl-sn-glycerol (1-hexadecanoyl,2-(11Z)-octadecenoyl, 16:0/18:1(11Z))
